A biochemical reaction

## Equation
ATP + 2-Hydroxy-7-methoxy-5-methyl-1-naphthoate + CoA <=> AMP + Diphosphate + 2-Hydroxy-7-methoxy-5-methyl-1-naphthoyl-CoA

## Compounds
  ATP (C00002, C10H16N5O13P3)
  CoA (C00010, C21H36N7O16P3S)
  Diphosphate (C00013, H4P2O7)
  AMP (C00020, C10H14N5O7P)
  2-Hydroxy-7-methoxy-5-methyl-1-naphthoate (C20841, C13H12O4)
  2-Hydroxy-7-methoxy-5-methyl-1-naphthoyl-CoA (C20842, C34H46N7O19P3S)

## Substrate-product pairs
  CoA / 2-Hydroxy-7-methoxy-5-methyl-1-naphthoyl-CoA (RC00004)
  2-Hydroxy-7-methoxy-5-methyl-1-naphthoate / 2-Hydroxy-7-methoxy-5-methyl-1-naphthoyl-CoA (RC00174)

## Pathways
  Biosynthesis of enediyne antibiotics (map01059)
  Metabolic pathways (map01100)
  Biosynthesis of secondary metabolites (map01110)

## Modules
  Neocarzinostatin naphthoate moiety biosynthesis, malonyl-CoA => 2-hydroxy-5-methyl-1-naphthoate => 2-hydroxy-7-methoxy-5-methyl-1-naphthoyl-CoA (M00830)

Name of this reaction: 2-hydroxy-7-methoxy-5-methyl-1-naphthoate:CoA ligase
KEGG reaction R10771

## Enzymes
  2-hydroxy-7-methoxy-5-methyl-1-naphthoate---CoA ligase (EC 6.2.1.43)

## Orthologs
  2-hydroxy-7-methoxy-5-methyl-1-naphthoate---CoA ligase (ncsB2, K20423)

## Cross-references
  RHEA: 41647
